ENV9 (SGD:S000005772)
GO-CAM causal activity model. Organism: Saccharomyces cerevisiae S288C.

Annotated activities:
- ENV9 acts in vacuolar protein processing [mutant phenotype: PMID 21912603]
- ENV9 acts in vacuole organization [mutant phenotype: PMID 21912603]
Other statements:
- ENV9 (located in lipid droplet) [high throughput direct assay: PMID 14562095]
- ENV9 (located in mitochondrion) [direct assay: PMID 25546499]